Pathway figure: Alpha-Ketol and Alpha-iminol rearrangements in synthetic organic and biosynthetic reactions
Paper: α-Ketol and α-iminol rearrangements in synthetic organic and biosynthetic reactions. Scott Benz, et al. Beilstein J Org Chem. 2021;17:2570-2584. PMC8551875, F17

Caption: Proposed biosynthetic pathway converting acylphloroglucinol (87) to isolated elodeoidins A–H 92–96. Oxidation at C3 followed by α-ketol rearrangement is believed to give rise to 92 and 93, while a similar sequence at C1 is proposed to yield 94–96. R = Me or Et.
